Organism: Bacillus amyloliquefaciens FZB42
Source: RegPrecise 3
Regulator type: RNA regulatory element
Size: 1 genes in 1 operons
Method: comparative genomics reconstruction; positions are relative to the first gene's start codon

Regulated operons:
- mgtE. Element: AAGAACTTCGTTAGG... at -399 (score 146.4). Genes: mgtE (RBAM_013120): Magnesium transporter.

Regulon: ykoK regulon
Biological process: Magnesium homeostasis
Effector: Magnesium ion, (Mg2+)
Regulator family: RF00380
Regulog: ykoK - Bacillales
